Hypothesized reaction mechanism for SPL (The residues are numbered according to the protein sequence in Bs SPL)
A Radical Transfer Pathway in Spore Photoproduct Lyase. Linlin Yang, et al. Biochemistry. ;52(18):3041-3050. PMC3666868, F6

Hypothesized reaction mechanism for SPL (The residues are numbered according to the protein sequence in Bs SPL). This mechanism implies that SPL uses a minimum of four H atom transfer processes (labeled in blue numbers) in each catalytic cycle. One of the four processes occurs between a tyrosine and a cysteine, suggesting that SPL uses a novel HAT pathway for SAM regeneration. The role of Y97(Bs) in SPL catalysis needs further elucidation and is thus not shown here.
